Pyridoxal 5'-phosphate salvage in Rhodopirellula baltica (strain DSM 10527 / NCIMB 13988 / SH1)

Class: Cofactor metabolism

Sub-pathway: pyridoxal 5'-phosphate from pyridoxamine 5'-phosphate
Step 1 of 1: Pyridoxine/pyridoxamine 5'-phosphate oxidase, gene pdxH (RB10006), UniProt Q7UKQ9, EC 1.4.3.5
  pyridoxamine 5'-phosphate + O2 + H2O = pyridoxal 5'-phosphate + H2O2 + NH4(+) [RHEA:15817]
  pyridoxine 5'-phosphate + O2 = pyridoxal 5'-phosphate + H2O2 [RHEA:15149]
  Cofactors: FMN
  Evidence for the pathway: by sequence model

Sub-pathway: pyridoxal 5'-phosphate from pyridoxine 5'-phosphate
Step 1 of 1: Pyridoxine/pyridoxamine 5'-phosphate oxidase, gene pdxH (RB10006), UniProt Q7UKQ9, EC 1.4.3.5
  pyridoxamine 5'-phosphate + O2 + H2O = pyridoxal 5'-phosphate + H2O2 + NH4(+) [RHEA:15817]
  pyridoxine 5'-phosphate + O2 = pyridoxal 5'-phosphate + H2O2 [RHEA:15149]
  Cofactors: FMN
  Function: Catalyzes the oxidation of either pyridoxine 5'-phosphate (PNP) or pyridoxamine 5'-phosphate (PMP) into pyridoxal 5'-phosphate (PLP).
  Evidence for the pathway: by sequence model
